MNXR204354: reaction in the MetaNetX namespace

Reaction: (S)-carnitine (MNXM1105736) + 3-hydroxyhexadecenoylcoa (MNXM1560268) = 3-hydroxyhexadecenoylcarnitine (MNXM1560269) + CoA (MNXM727276)
Not balanced or not checked.

The same reaction in each source database:
- VMH C161OHc: L-Carnitine + 3-hydroxyhexadecenoylcoa => Coenzyme A + 3-hydroxyhexadecenoylcarnitine
